RAF proto-oncogene serine/threonine-protein kinase without zinc (RAF proto-oncogene serine/threonine-protein kinase, RAF1, UniProt P04049)

Organism: Homo sapiens
EC: 2.7.11.1

Reactions it takes part in
GTPase HRas with GTP + RAF proto-oncogene serine/threonine-protein kinase without zinc => RAF proto-oncogene serine/threonine-protein kinase without zinc
RAF proto-oncogene serine/threonine-protein kinase without zinc + Dual specificity mitogen-activated protein kinase kinase 1 => Dual specificity mitogen-activated protein kinase kinase 1
GTPase HRas => RAF proto-oncogene serine/threonine-protein kinase without zinc
RAF proto-oncogene serine/threonine-protein kinase without zinc => Active Dual specificity mitogen-activated protein kinase kinase 1 + Dual specificity mitogen-activated protein kinase kinase 2
RAF proto-oncogene serine/threonine-protein kinase without zinc => Dual specificity mitogen-activated protein kinase kinase + Dual specificity mitogen-activated protein kinase kinase 2
RAF proto-oncogene serine/threonine-protein kinase without zinc => Dual specificity mitogen-activated protein kinase kinase 1 + Dual specificity mitogen-activated protein kinase kinase 2

Regulation
GTPase HRas with GTP activates (+) RAF proto-oncogene serine/threonine-protein kinase without zinc
RAF proto-oncogene serine/threonine-protein kinase without zinc activates (+) Dual specificity mitogen-activated protein kinase kinase 1
GTPase HRas activates (+) RAF proto-oncogene serine/threonine-protein kinase without zinc
RAF proto-oncogene serine/threonine-protein kinase without zinc activates (+) Active Dual specificity mitogen-activated protein kinase kinase 1

Function
Involved in the transduction of mitogenic signals from the cell membrane to the nucleus. Part of the Ras-dependent signaling pathway from receptors to the nucleus. Protects cells from apoptosis mediated by STK3